oxalate oxidoreductase
Rhea reaction RHEA:30179

Enzyme classification: EC 1.2.7.10, oxalate oxidoreductase
Equation: oxidized 2[4Fe-4S]-[ferredoxin] + oxalate = reduced 2[4Fe-4S]-[ferredoxin] + 2 CO2
Left side:
- oxidized 2[4Fe-4S]-[ferredoxin]: GENERIC:10004; reactive part [4Fe-4S](2+) cluster (CHEBI:33722, position 1); reactive part [4Fe-4S](2+) cluster (CHEBI:33722, position 2)
- oxalate [oxalate(2−)]: CHEBI:30623; formula C2O4, charge -2; SMILES O=C([O-])C(=O)[O-]
Right side:
- reduced 2[4Fe-4S]-[ferredoxin]: GENERIC:10002; reactive part [4Fe-4S](1+) cluster (CHEBI:33723, position 1); reactive part [4Fe-4S](1+) cluster (CHEBI:33723, position 2)
- 2 x CO2 [carbon dioxide]: CHEBI:16526; formula CO2, charge 0; SMILES O=C=O
Reaction SMILES (left to right): [SH]12[Fe]3[SH]4[Fe]1[SH]1[Fe+]2[SH]3[Fe+]41.[SH]12[Fe]3[SH]4[Fe]1[SH]1[Fe+]2[SH]3[Fe+]41.O=C([O-])C(=O)[O-]>>[SH]12[Fe]3[SH]4[Fe]1[SH]1[Fe]2[SH]3[Fe+]41.[SH]12[Fe]3[SH]4[Fe]1[SH]1[Fe]2[SH]3[Fe+]41.O=C=O.O=C=O
Status: approved, chemically balanced.
Cross-references: MetaCyc RXN-12077

Enzymes curated in Swiss-Prot (3 proteins, 1 organisms):
- Moorella thermoacetica (strain ATCC 39073 / JCM 9320): Moth_1593, Oxalate oxidoreductase subunit delta (Q2RI40; experimental; PMID:20956531); Moth_1592, Oxalate oxidoreductase subunit alpha (Q2RI41; experimental; PMID:20956531); Moth_1591, Oxalate oxidoreductase subunit beta (Q2RI42; experimental; PMID:20956531)

Literature: PMID:14769464, PMID:20956531
